Regulated entity: SPIN1
Type: protein
Organism: Homo sapiens
Identifier: Q9Y657
Protein name: Spindlin-1

Curated causal relations that act on it:
AURKA (Aurora kinase A) up-regulates the activity of SPIN1 by phosphorylation at Ser124 (RVATSRIsDAHLADT), Ser109 (LNKDERVsALEVLPD).
  Evidence (PMID 22258766; Homo sapiens, HeLa cell): The Ser84 and Ser99 amino acids within SPINDLIN1 were further identified as the key functional sites in WNT/TCF-4 signaling activation. Mutation of these two sites of SPINDLIN1 abolished its effects on promoting WNT/TCF-4 signaling and cancer cell proliferation. We further found that Aurora-A could interact with and phosphorylate SPINDLIN1 at its key functional sites, Ser84 and Ser99, suggesting that phosphorylation of SPINDLIN1 is involved in its oncogenic function.